Organism: Syntrophotalea carbinolica (strain DSM 2380 / NBRC 103641 / GraBd1) (Pelobacter carbinolicus)

Member: tRNA-cytidine(32) 2-sulfurtransferase, gene ttcA (Pcar_0671), UniProt Q3A6S7, EC 2.8.1.-
  cytidine(32) in tRNA + S-sulfanyl-L-cysteinyl-[cysteine desulfurase] + AH2 + ATP => 2-thiocytidine(32) in tRNA + L-cysteinyl-[cysteine desulfurase] + A + AMP + diphosphate + H(+) [RHEA:57048]
  Cofactors: Mg(2+), [4Fe-4S] cluster
  Location: Cytoplasm
  Evidence for the pathway: by sequence model

Pathway: tRNA modification in Syntrophotalea carbinolica (strain DSM 2380 / NBRC 103641 / GraBd1) (Pelobacter carbinolicus).
